Regulated entity: 1-phosphatidyl-1D-myo-inositol 4,5-bisphosphate(5-)
Type: small molecule
Organism: Homo sapiens
Identifier: CHEBI:58456

Curated causal relations that act on it:
PIP4K2A (Phosphatidylinositol 5-phosphate 4-kinase type-2 alpha) up-regulates the quantity of 1-phosphatidyl-1D-myo-inositol 4,5-bisphosphate(5-) (small molecule) by chemical modification.
  Evidence (PMID 9367159; Homo sapiens): The enzymes that produce PtdIns-4,5-P2 in vitro fall into two related subfamilies (type I and type II PtdInsP-5-OH kinases, or PIP(5)Ks) based on their enzymatic properties and sequence similarities'. Here we have reinvestigated the substrate specificities of these enzymes. As expected, the type I enzyme phosphorylates PtdIns-4-P at the D-5 position of the inositol ring. Surprisingly, the type II enzyme, which is abundant in some tissues, phosphorylates PtdIns-5-P at the D-4 position, and thus should be considered as a 4-OH kinase, or PIP(4)K

PIP5K1C (Phosphatidylinositol 4-phosphate 5-kinase type-1 gamma) up-regulates the quantity of 1-phosphatidyl-1D-myo-inositol 4,5-bisphosphate(5-) (small molecule) by chemical modification.
  Evidence (PMID 9367159; Homo sapiens): Phosphatidylinositol-4,5-bisphosphate (PtdIns-4,5-P2), a key molecule in the phosphoinositide signalling pathway, was thought to be synthesized exclusively by phosphorylation of PtdIns-4-P at the D-5 position of the inositol ring. The enzymes that produce PtdIns-4,5-P2 in vitro fall into two related subfamilies (type I and type II PtdInsP-5-OH kinases, or PIP(5)Ks) based on their enzymatic properties and sequence similarities

1-phosphatidyl-1D-myo-inositol 4-phosphate(3-) (small molecule) up-regulates the quantity of 1-phosphatidyl-1D-myo-inositol 4,5-bisphosphate(5-) (small molecule) as its precursor.
  Evidence (PMID 9367159; Homo sapiens): Phosphatidylinositol-4,5-bisphosphate (PtdIns-4,5-P2), a key molecule in the phosphoinositide signalling pathway, was thought to be synthesized exclusively by phosphorylation of PtdIns-4-P at the D-5 position of the inositol ring. The enzymes that produce PtdIns-4,5-P2 in vitro fall into two related subfamilies (type I and type II PtdInsP-5-OH kinases, or PIP(5)Ks) based on their enzymatic properties and sequence similarities

1-phosphatidyl-1D-myo-inositol 5-phosphate(3-) (small molecule) up-regulates the quantity of 1-phosphatidyl-1D-myo-inositol 4,5-bisphosphate(5-) (small molecule) as its precursor.
  Evidence (PMID 9367159; Homo sapiens): The enzymes that produce PtdIns-4,5-P2 in vitro fall into two related subfamilies (type I and type II PtdInsP-5-OH kinases, or PIP(5)Ks) based on their enzymatic properties and sequence similarities'. Here we have reinvestigated the substrate specificities of these enzymes. As expected, the type I enzyme phosphorylates PtdIns-4-P at the D-5 position of the inositol ring. Surprisingly, the type II enzyme, which is abundant in some tissues, phosphorylates PtdIns-5-P at the D-4 position, and thus should be considered as a 4-OH kinase, or PIP(4)K